Protein complexes predicted from mass spectrometry experiments, hu.MAP 3.0, confidence level 2 of 6 (1 is the highest)
Organism: Homo sapiens

Complex 05949.1: SFI1, CETN3, SGSM2, CETN2, CETN1, TWIST1, SGSM1, FBXO16, POC5, CCDC191, Q8NDB6, EFCAB11
Complex 05950.1: GOSR1, TFRC, STOM, SLC35B2
Complex 05951.1: MPC2, LIG1, NSDHL, SYT6, SYT10, MADD, SYT3, TMPRSS11E
Complex 05952.1: DMXL2, ROGDI
Complex 05953.1: EEF2K, FKBP6, OSBP, CDC37L1
Complex 05954.1: MRPS12, ZBTB48, DAP3, MRPS22, MRPS10, MRPS35, MRPS5, MRPS11, MRPS15, MRPS21, MRPS34, MRPS6, MRPS9, TRMT10B, NOA1, MRPS31, MRPS24, PTCD3, MRPS26, METTL17, AURKAIP1, ZNF777, MRPS33, MRPS28, MRPS7, MRPS16, MRPS18C, MRPS23
Complex 05955.1: SMG8, SMG1, CIB3
Complex 05956.1: TOMM40, GP5
Complex 05957.1: OGG1, SLC16A7, TIMM17B, APLNR, MEST, SLC25A32
Complex 05958.1: WNT9A, ZNF77, ADGRF1, ZNF101, OIT3, EPDR1
Complex 05959.1: BCKDHA, BCKDHB
Complex 05960.1: GPD2, SLC39A8, TAOK2
Complex 05961.1: PDE6D, INPP5E, FBXO10
Complex 05962.1: DNAJC21, ABCF1, DDX55
Complex 05963.1: VSNL1, FAM174A, TMEM168, CPQ
Complex 05964.1: GALNT1, GALNT13
Complex 05965.1: DCAF7, TROAP, DYRK1A, SOWAHA, C10orf71, FANCD2OS, C16orf95, FBRSL1, FAM53C, DYRK1B
Complex 05966.1: ATRX, NASP, P62805, P68431, P84243, CHAF1A, H3-7
Complex 05967.1: ST3GAL3, CMKLR1
Complex 05968.1: DPY19L1, CYS1
Complex 05969.1: PRMT2, EMX2
Complex 05970.1: RNASEH1, C1QBP, LBR, ZNF638
Complex 05971.1: SREBF2, RDH10, LGR4, B4GALT7
Complex 05972.1: NIPAL1, NIPA2, CCDC126, TMEM248
Complex 05973.1: MAP7, PROSER1, MAP7D3, RBM14, TEP1, HELZ2
Complex 05974.1: HLA-DPB1, CD1A, HLA-DPA1, CHST11
Complex 05975.1: MAP1B, NOXO1
Complex 05976.1: IRF2, IRF2BP2, IRF2BP1, IRF2BPL
Complex 05977.1: ABLIM1, N4BP3, SIPA1L1, SRGAP2, SORBS2, AFDN, LUZP1, PPFIBP1, LMO7, SIPA1, DOCK7, CGN
Complex 05978.1: MAGEA1, IRX4, MAGEB6
Complex 05979.1: ZSCAN12, ASPRV1, RNASE7
Complex 05980.1: CASQ2, TSNARE1, CCDC8, ASB1
Complex 05981.1: CNP, NMI
Complex 05982.1: FOXN3, CCNO, AK3
Complex 05983.1: PCDH7, MIB2
Complex 05984.1: TBC1D8B, BTNL9, AGBL5, EPG5
Complex 05985.1: ENTREP3, STXBP4, TMEM252, TMEM171, WBP1, NEDD4L, PRRG4, WWOX
Complex 05986.1: TMEM263, MIMS1, CISD1, SPG7, FIS1
Complex 05987.1: SLC25A14, SLC25A30, GLMP
Complex 05988.1: TIGD5, ARMCX5
